Caption: The Gene Pathway Visualizer on the list analysis page, showing Gene–Pathway associations for the 14 upregulated small cell lung cancer genes that interact with PAX6. A number of potentially important cancer genes including SOX2, CSNK2A1, LMX2, SMAD5, APP and TP73 can be seen. Only genes that have two or more pathway connections are shown (this option can be toggled on the menu panel).
Paper: HumanMine: advanced data searching, analysis and cross-species comparison. Rachel Lyne, et al. Database (Oxford). 2022;2022:baac054. PMC9275753, F8
Pathway figure: HumanMine: advanced data searching, analysis and cross-species comparison
